Decreased, Testosterone binding to androgen receptor (hypothalamus)
Key event 743, AOP-Wiki

Level of organisation: Molecular
Cell type: hypothalamus native cell
Component: process receptor binding (GO:0005102), object testosterone (CHEBI:17347), action decreased
Upstream events: Decrease, androgen receptor activation
Downstream events: Increased, Luteinizing hormone (LH)

Part of:
- Decrease in androgen receptor activity leading to Leydig cell tumors (in rat) (AOP 111, as key event)